HINT2: innate immunity interactions
Curated in InnateDB. Organism: Homo sapiens.

- APP interacts with HINT2 (physical association). protein array, PMID 21832049